Membrane Lipid Metabolism in Shigella boydii Sb227
Subsystem of iSBO_1134, a genome-scale metabolic model of Shigella boydii Sb227. It holds 46 reactions and 13 genes.

1. Acyl-CoA dehydrogenase (butanoyl-CoA), EC 1.3.99.3, 1.3.8.1, 1.3.99.-, 1.3.3.6, 1.3.8.7
   Butanoyl-CoA + Flavin adenine dinucleotide oxidized ⇌ Crotonoyl-CoA + Flavin adenine dinucleotide reduced  (cytosol)
   Genes: fadE

2. 3-hydroxyacyl-CoA dehydratase (3-hydroxybutanoyl-CoA), EC 4.2.1.150, 4.2.1.17, 4.2.1.55
   (S)-3-Hydroxybutanoyl-CoA ⇌ Crotonoyl-CoA + H2O  (cytosol)
   Genes: SBO_2379

3. Acyl-CoA dehydrogenase (hexanoyl-CoA), EC 1.3.99.3
   Flavin adenine dinucleotide oxidized + Hexanoyl-CoA (n-C6:0CoA) ⇌ Flavin adenine dinucleotide reduced + Trans-Hex-2-enoyl-CoA  (cytosol)
   Genes: fadE

4. 3-hydroxyacyl-CoA dehydratase (3-hydroxyhexanoyl-CoA), EC 4.2.1.17, 4.2.1.74
   (S)-3-Hydroxyhexanoyl-CoA ⇌ H2O + Trans-Hex-2-enoyl-CoA  (cytosol)
   Genes: SBO_2379

5. Acyl-CoA dehydrogenase (octanoyl-CoA), EC 1.3.99.3, 1.3.99.-, 1.3.3.6, 1.3.8.8, 1.3.8.7
   Flavin adenine dinucleotide oxidized + Octanoyl-CoA (n-C8:0CoA) ⇌ Flavin adenine dinucleotide reduced + Trans-Oct-2-enoyl-CoA  (cytosol)
   Genes: fadE

6. 3-hydroxyacyl-CoA dehydratase (3-hydroxyoctanoyl-CoA), EC 4.2.1.17, 4.2.1.74
   (S)-3-Hydroxyoctanoyl-CoA ⇌ H2O + Trans-Oct-2-enoyl-CoA  (cytosol)
   Genes: SBO_2379

7. Acyl-CoA dehydrogenase (decanoyl-CoA), EC 1.3.99.3
   Decanoyl-CoA (n-C10:0CoA) + Flavin adenine dinucleotide oxidized ⇌ Trans-Dec-2-enoyl-CoA + Flavin adenine dinucleotide reduced  (cytosol)
   Genes: fadE

8. 3-hydroxyacyl-CoA dehydratase (3-hydroxydecanoyl-CoA), EC 4.2.1.17, 4.2.1.74
   (S)-3-Hydroxydecanoyl-CoA ⇌ Trans-Dec-2-enoyl-CoA + H2O  (cytosol)
   Genes: SBO_2379

9. Acyl-CoA dehydrogenase (dodecanoyl-CoA), EC 1.3.99.3, 1.3.99.-, 1.3.3.6, 1.3.8.8, 1.3.8.7
   Dodecanoyl-CoA (n-C12:0CoA) + Flavin adenine dinucleotide oxidized ⇌ Trans-Dodec-2-enoyl-CoA + Flavin adenine dinucleotide reduced  (cytosol)
   Genes: fadE

10. 3-hydroxyacyl-CoA dehydratase (3-hydroxydodecanoyl-CoA), EC 4.2.1.17, 4.2.1.74
   (S)-3-Hydroxydodecanoyl-CoA ⇌ Trans-Dodec-2-enoyl-CoA + H2O  (cytosol)
   Genes: SBO_2379

11. Acyl-CoA dehydrogenase (tetradecanoyl-CoA), EC 1.3.99.3, 1.3.8.9, 1.3.99.-, 1.3.3.6, 1.3.8.8, 1.3.8.7
   Flavin adenine dinucleotide oxidized + Tetradecanoyl-CoA (n-C14:0CoA) ⇌ Flavin adenine dinucleotide reduced + Trans-Tetradec-2-enoyl-CoA  (cytosol)
   Genes: fadE

12. 3-hydroxyacyl-CoA dehydratase (3-hydroxytetradecanoyl-CoA), EC 4.2.1.17, 4.2.1.74
   (S)-3-Hydroxytetradecanoyl-CoA ⇌ H2O + Trans-Tetradec-2-enoyl-CoA  (cytosol)
   Genes: SBO_2379

13. Acyl-CoA dehydrogenase (octadecanoyl-CoA)
   Flavin adenine dinucleotide oxidized + Stearoyl-CoA (n-C18:0CoA) ⇌ Flavin adenine dinucleotide reduced + Trans-Octadec-2-enoyl-CoA  (cytosol)
   Genes: fadE

14. 3-hydroxyacyl-CoA dehydratase (3-hydroxyoctadecanoyl-CoA), EC 4.2.1.134, 4.2.1.17
   (S)-3-Hydroxyoctadecanoyl-CoA ⇌ H2O + Trans-Octadec-2-enoyl-CoA  (cytosol)
   Genes: SBO_2379

15. Acyl-CoA dehydrogenase (hexadecanoyl-CoA), EC 1.3.99.3, 1.3.8.9, 1.3.99.-, 1.3.3.6, 1.3.8.8, 1.3.8.7
   Flavin adenine dinucleotide oxidized + Palmitoyl-CoA (n-C16:0CoA) ⇌ Flavin adenine dinucleotide reduced + Trans-Hexadec-2-enoyl-CoA  (cytosol)
   Genes: fadE

16. 3-hydroxyacyl-CoA dehydratase (3-hydroxyhexadecanoyl-CoA), EC 4.2.1.17, 4.2.1.74
   (S)-3-Hydroxyhexadecanoyl-CoA ⇌ H2O + Trans-Hexadec-2-enoyl-CoA  (cytosol)
   Genes: SBO_2379

17. Acetyl-CoA ACP transacylase, EC 2.3.1.180, 2.3.1.85, 2.3.1.86, 2.3.1.179, 2.3.1.-, 2.3.1.38, 2.3.1.41
   Acyl carrier protein + Acetyl-CoA ⇌ Acetyl-ACP + Coenzyme A  (cytosol)
   Genes: acpP [SBO_1969] and fabH [SBO_1972]

18. Beta-ketoacyl-ACP synthase, EC 2.3.1.180, 2.3.1.85, 2.3.1.86, 2.3.1.179, 2.3.1.-, 2.3.1.41
   Acetyl-ACP + H+ + Malonyl-[acyl-carrier protein] → Acyl carrier protein + Acetoacetyl-ACP + CO2  (cytosol)
   Genes: fabB [SBO_2360] or fabF [SBO_1968]

19. Malonyl-CoA-ACP transacylase, EC 2.3.1.85, 2.3.1.86, 2.3.1.0, 2.3.1.39, 2.3.1.-
   Acyl carrier protein + Malonyl CoA ⇌ Coenzyme A + Malonyl-[acyl-carrier protein]  (cytosol)
   Genes: acpP [SBO_1969] and fabD [SBO_1971]

20. Beta-ketoacyl-ACP synthase (2), EC 2.3.1.180
   Acetyl-CoA + H+ + Malonyl-[acyl-carrier protein] → Acetoacetyl-ACP + CO2 + Coenzyme A  (cytosol)
   Genes: fabH [SBO_1972]

21. Malonyl-ACP decarboxylase, EC 4.1.1.87
   H+ + Malonyl-[acyl-carrier protein] → Acetyl-ACP + CO2  (cytosol)
   Genes: fabB [SBO_2360]

22. Acetyl-CoA C-acetyltransferase, EC 2.3.1.9
   2 Acetyl-CoA ⇌ Acetoacetyl-CoA + Coenzyme A  (cytosol)
   Genes: SBO_2380 or fadA [SBO_3857]

23. 3-hydroxyacyl-CoA dehydrogenase (acetoacetyl-CoA), EC 1.1.1.35
   Acetoacetyl-CoA + H+ + Nicotinamide adenine dinucleotide - reduced ⇌ (S)-3-Hydroxybutanoyl-CoA + Nicotinamide adenine dinucleotide  (cytosol)
   Genes: SBO_2379

24. 3-hydroxyacyl-CoA dehydrogenase (acetoacetyl-CoA), EC 1.1.1.35
   (S)-3-Hydroxybutanoyl-CoA + Nicotinamide adenine dinucleotide → Acetoacetyl-CoA + H+ + Nicotinamide adenine dinucleotide - reduced  (cytosol)
   Genes: SBO_2379

25. Acetyl-CoA C-acyltransferase (butanoyl-CoA) (r), EC 2.3.1.9, 2.3.1.16
   Acetyl-CoA + Butanoyl-CoA ⇌ 3-Oxohexanoyl-CoA + Coenzyme A  (cytosol)
   Genes: SBO_2380 or fadA [SBO_3857]

26. 3-hydroxyacyl-CoA dehydrogenase (3-oxohexanoyl-CoA), EC 1.1.1.35, 1.1.1.211
   3-Oxohexanoyl-CoA + H+ + Nicotinamide adenine dinucleotide - reduced ⇌ (S)-3-Hydroxyhexanoyl-CoA + Nicotinamide adenine dinucleotide  (cytosol)
   Genes: SBO_2379

27. 3-hydroxyacyl-CoA dehydrogenase (3-oxohexanoyl-CoA), EC 1.1.1.35, 1.1.1.211
   (S)-3-Hydroxyhexanoyl-CoA + Nicotinamide adenine dinucleotide → 3-Oxohexanoyl-CoA + H+ + Nicotinamide adenine dinucleotide - reduced  (cytosol)
   Genes: SBO_2379

28. Acetyl-CoA C-acyltransferase (hexanoyl-CoA) (r), EC 2.3.1.9
   Acetyl-CoA + Hexanoyl-CoA (n-C6:0CoA) ⇌ 3-Oxooctanoyl-CoA + Coenzyme A  (cytosol)
   Genes: SBO_2380 or fadA [SBO_3857]

29. 3-hydroxyacyl-CoA dehydrogenase (3-oxooctanoyl-CoA), EC 1.1.1.35, 1.1.1.211
   3-Oxooctanoyl-CoA + H+ + Nicotinamide adenine dinucleotide - reduced ⇌ (S)-3-Hydroxyoctanoyl-CoA + Nicotinamide adenine dinucleotide  (cytosol)
   Genes: SBO_2379

30. 3-hydroxyacyl-CoA dehydrogenase (3-oxooctanoyl-CoA), EC 1.1.1.35, 1.1.1.211
   (S)-3-Hydroxyoctanoyl-CoA + Nicotinamide adenine dinucleotide → 3-Oxooctanoyl-CoA + H+ + Nicotinamide adenine dinucleotide - reduced  (cytosol)
   Genes: SBO_2379

31. Acetyl-CoA C-acyltransferase (octanoyl-CoA) (r), EC 2.3.1.9, 2.3.1.16
   Acetyl-CoA + Octanoyl-CoA (n-C8:0CoA) ⇌ 3-Oxodecanoyl-CoA + Coenzyme A  (cytosol)
   Genes: SBO_2380 or fadA [SBO_3857]

32. 3-hydroxyacyl-CoA dehydrogenase (3-oxodecanoyl-CoA), EC 1.1.1.35, 1.1.1.211
   3-Oxodecanoyl-CoA + H+ + Nicotinamide adenine dinucleotide - reduced ⇌ (S)-3-Hydroxydecanoyl-CoA + Nicotinamide adenine dinucleotide  (cytosol)
   Genes: SBO_2379

33. 3-hydroxyacyl-CoA dehydrogenase (3-oxodecanoyl-CoA), EC 1.1.1.35, 1.1.1.211
   (S)-3-Hydroxydecanoyl-CoA + Nicotinamide adenine dinucleotide → 3-Oxodecanoyl-CoA + H+ + Nicotinamide adenine dinucleotide - reduced  (cytosol)
   Genes: SBO_2379

34. Acetyl-CoA C-acyltransferase (decanoyl-CoA) (r), EC 2.3.1.9
   Acetyl-CoA + Decanoyl-CoA (n-C10:0CoA) ⇌ 3-Oxododecanoyl-CoA + Coenzyme A  (cytosol)
   Genes: SBO_2380 or fadA [SBO_3857]

35. 3-hydroxyacyl-CoA dehydrogenase (3-oxododecanoyl-CoA), EC 1.1.1.35, 1.1.1.211
   3-Oxododecanoyl-CoA + H+ + Nicotinamide adenine dinucleotide - reduced ⇌ (S)-3-Hydroxydodecanoyl-CoA + Nicotinamide adenine dinucleotide  (cytosol)
   Genes: SBO_2379

36. 3-hydroxyacyl-CoA dehydrogenase (3-oxododecanoyl-CoA), EC 1.1.1.35, 1.1.1.211
   (S)-3-Hydroxydodecanoyl-CoA + Nicotinamide adenine dinucleotide → 3-Oxododecanoyl-CoA + H+ + Nicotinamide adenine dinucleotide - reduced  (cytosol)
   Genes: SBO_2379

37. Acetyl-CoA C-acyltransferase (dodecanoyl-CoA) (r), EC 2.3.1.9, 2.3.1.16
   Acetyl-CoA + Dodecanoyl-CoA (n-C12:0CoA) ⇌ 3-Oxotetradecanoyl-CoA + Coenzyme A  (cytosol)
   Genes: SBO_2380 or fadA [SBO_3857]

38. 3-hydroxyacyl-CoA dehydrogenase (3-oxotetradecanoyl-CoA), EC 1.1.1.35, 1.1.1.211
   3-Oxotetradecanoyl-CoA + H+ + Nicotinamide adenine dinucleotide - reduced ⇌ (S)-3-Hydroxytetradecanoyl-CoA + Nicotinamide adenine dinucleotide  (cytosol)
   Genes: SBO_2379

39. 3-hydroxyacyl-CoA dehydrogenase (3-oxotetradecanoyl-CoA), EC 1.1.1.35, 1.1.1.211
   (S)-3-Hydroxytetradecanoyl-CoA + Nicotinamide adenine dinucleotide → 3-Oxotetradecanoyl-CoA + H+ + Nicotinamide adenine dinucleotide - reduced  (cytosol)
   Genes: SBO_2379

40. Acetyl-CoA C-acyltransferase (tetradecanoyl-CoA) (r), EC 2.3.1.9, 2.3.1.16, 2.3.1.155
   Acetyl-CoA + Tetradecanoyl-CoA (n-C14:0CoA) ⇌ 3-Oxohexadecanoyl-CoA + Coenzyme A  (cytosol)
   Genes: SBO_2380 or fadA [SBO_3857]

41. 3-hydroxyacyl-CoA dehydrogenase (3-oxohexadecanoyl-CoA), EC 1.1.1.35, 1.1.1.211
   3-Oxohexadecanoyl-CoA + H+ + Nicotinamide adenine dinucleotide - reduced ⇌ (S)-3-Hydroxyhexadecanoyl-CoA + Nicotinamide adenine dinucleotide  (cytosol)
   Genes: SBO_2379

42. 3-hydroxyacyl-CoA dehydrogenase (3-oxohexadecanoyl-CoA), EC 1.1.1.35, 1.1.1.211
   (S)-3-Hydroxyhexadecanoyl-CoA + Nicotinamide adenine dinucleotide → 3-Oxohexadecanoyl-CoA + H+ + Nicotinamide adenine dinucleotide - reduced  (cytosol)
   Genes: SBO_2379

43. Acetyl-CoA acyltransferase (hexadecanoyl-CoA), (r)
   3-Oxooctadecanoyl-CoA + Coenzyme A ⇌ Acetyl-CoA + Palmitoyl-CoA (n-C16:0CoA)  (cytosol)
   Genes: SBO_2380 or fadA [SBO_3857]

44. Acetyl-CoA carboxylase, EC 6.4.1.2
   Acetyl-CoA + ATP + Bicarbonate → ADP + H+ + Malonyl CoA + Phosphate  (cytosol)
   Genes: accA [SBO_0173] and accD [SBO_2353] and accB [SBO_3133] and accC [SBO_3132]

45. 3-hydroxyacyl-CoA dehydrogenase (3-oxooctadecanoyl-CoA), peroxisomal, EC 1.1.1.35
   3-Oxooctadecanoyl-CoA + H+ + Nicotinamide adenine dinucleotide - reduced ⇌ (S)-3-Hydroxyoctadecanoyl-CoA + Nicotinamide adenine dinucleotide  (cytosol)
   Genes: SBO_2379

46. 3-hydroxyacyl-CoA dehydrogenase (3-oxooctadecanoyl-CoA), EC 1.1.1.35
   (S)-3-Hydroxyoctadecanoyl-CoA + Nicotinamide adenine dinucleotide → 3-Oxooctadecanoyl-CoA + H+ + Nicotinamide adenine dinucleotide - reduced  (cytosol)
   Genes: SBO_2379